Transcriptomic and Metabolomic Profiling Reveals the Protective Effect of Acanthopanax senticosus (Rupr. & Maxim.) Harms Combined With Gastrodia elata Blume on Cerebral Ischemia-Reperfusion Injury
Transcriptomic and Metabolomic Profiling Reveals the Protective Effect of Acanthopanax senticosus (Rupr. & Maxim.) Harms Combined With Gastrodia elata Blume on Cerebral Ischemia-Reperfusion Injury. Bingfeng Lin, et al. Front Pharmacol. 2021;12:619076. PMC8085551, F6

Overview of metabolic pathway analysis. After treatment with AEGE, the concentration or expression of metabolites and genes (blue background and italic) were changed (“↑” means upregulated; “↓” means downregulated; purple arrow represents the ratio of IR to sham groups; red arrow represents the ratio of AEGE to IR groups). Dashed arrow indicates multiple steps in the pathway.

Automatic matches of the figure's words to Homo sapiens gene names (unchecked): HPD, PAH, DEGS2, TK1, NME6, ASAH2, MTAP
